MNXR103438: Ribitol exchange

Reaction: ribitol (MNXM1820) [side 1] = ribitol (MNXM1820) [side 2]
Mass and charge balanced. Transport between compartments.

The same reaction in each source database:
- BiGG EX_rbt_e (Ribitol exchange): Ribitol [model boundary] = Ribitol [extracellular]
- BiGG RBTt (Ribitol transport via passive diffusion): Ribitol [extracellular] = Ribitol [cytosol]
- ModelSEED rxn29487 (TRANS-RXNAVI-26433.ce.brachyexp.RIBITOL_RIBITOL): Ribitol [outside] = Ribitol [inside]
- VMH RBTt: D-ribitol [cytosol] => D-ribitol [extracellular]
